TBC1D3: pathway-derived functional interactions
Reactome functional interaction network. Organism: Homo sapiens.

TBC1D3 is functionally linked, without direction, to [same complex, shared input] GGA1, GGA2, GGA3, RAB5A, RAB5B, RAB5C, RABEP1, RABGEF1.